Indolylmethyl-desulfoglucosinolate (cpd16333) in ModelSEED biochemistry

formula C16H20N2O6S, charge 0, mass 368.0; SMILES OC[C@H]1O[C@@H](S/C(Cc2c[nH]c3ccccc23)=N\O)[C@H](O)[C@@H](O)[C@@H]1O; InChIKey CWNIQCOMWQROPA-PIAXYHQTSA-N

Synonyms: (Z)-desulfoglucobrassicin; (Z)-indolylmethyl desulfoglucosinolate; (Z)-indolylmethyl-desulfoglucosinolate; (Z)-indolylmethyldesulfoglucosinolate; 1-1-S-[(1Z)-N-hydroxy-2-(1H-indol-3-yl)ethanimidoyl]-1-thio-beta-D-glucopyranose; desulfoglucobrassicin

KEGG C16517; MetaCyc CPD-1862; ChEBI 136527

Formed in:
- UDP-glucose + Indolylmethylthiohydroximate <=> UDP + Indolylmethyl-desulfoglucosinolate (rxn11701, EC 2.4.1.195)
- S-(Indolylmethylthiohydroximoyl)-L-cysteine => Indolylmethyl-desulfoglucosinolate (rxn11706, EC 4.4.1.-)
- Indolylmethylthiohydroximate + UDP-GLUCOSE <=> UDP + Indolylmethyl-desulfoglucosinolate (rxn23705, EC 2.4.1.195)
- Adenosine 3-5-bisphosphate + indol-3-ylacetothiohydroxamate-O-sulfonate => 3-phosphoadenylylsulfate + Indolylmethyl-desulfoglucosinolate (rxn32348, EC 2.8.2.-)
Consumed in:
- 3-phosphoadenylylsulfate + Indolylmethyl-desulfoglucosinolate <=> Adenosine 3-5-bisphosphate + H+ + Glucobrassicin (rxn11704, EC 2.8.2.-)